MNXR133836: acid phosphatase

Reaction: thiamine phosphate + phosphate = 5-methyl-UDP + H2O
Not balanced or not checked.
EC numbers: 3.1.3.2 (acid phosphatase)

The same reaction in each source database:
- SABIO-RK 9603: H2O + TDP = Phosphate + Thiamine monophosphate
